SPRY4-IT1 (Homo sapiens): relations recorded in Comparative Toxicogenomics Database

SPRY4-IT1 is affected by methylarsonous acid [PMID 23487506]; methylmercury chloride [PMID 28001369].